Pathway figure: KEEPING AN EYE ON RETINOBLASTOMA CONTROL OF HUMAN EMBRYONIC STEM CELLS
Paper: KEEPING AN EYE ON RETINOBLASTOMA CONTROL OF HUMAN EMBRYONIC STEM CELLS. Jamie F. Conklin, et al. J Cell Biochem. ;108(5):1023-1030. PMC2945208, Figure 3
Possible Homo sapiens genes, matched automatically to the figure's text: NANOG, SOX2, CDC25A, CDK6, CDK2, E2F3

Caption: Emerging evidence suggests that members of the RB pathway are regulated by and function with factors involved in the maintenance of self-renewal and stemness in hESCs. See text for references.
